Causal activity model. Organism: Danio rerio.

1. activity of gnas [PMID 41307550]
   is causally upstream of or within cranial suture morphogenesis [PMID 41307550]

Gene products: gnas

Model: Cranial suture morphogenesis enabled by gnas Drer